Organism: Homo sapiens
Source: DisGeNet, disease

Members (15):
- HSD17B4, PEX1, PEX10, PEX11B, PEX12, PEX13, PEX14, PEX16, PEX19, PEX2, PEX26, PEX3, PEX5, PEX6, PIPOX

Category: Adrenoleukodystrophy, Neonatal